Organism: Arabidopsis thaliana
Source: GreenCells
Tissue: root

Markers from single-cell data (lncRNA) (37):
- STRG.8749
- STRG.14647
- STRG.10384
- STRG.20770
- STRG.12328
- ATHA_LNC000596
- ATHA_LNC000622
- STRG.9335
- ATHA_LNC000161
- ATHA_LNC000485
- ATHA_LNC000731
- AT1G04247 (ncRNA)
- STRG.2972
- ATHA_LNC000490
- ATHA_LNC000287
- STRG.4184
- STRG.6642
- ATHA_LNC000310
- EL0194
- ATHA_LNC000143
- AT5G08835 (ncRNA)
- STRG.12056
- AT1G25098 (ncRNA)
- ATHA_LNC000689
- STRG.9376
- ATHA_LNC000218
- ATHA_LNC000566
- ATHA_LNC000246
- AT2G13665 (ncRNA)
- AT2G21187 (ncRNA)
- ATHA_LNC000561
- AT5G01695 (ncRNA)
- AT3G03702 (ncRNA)
- AT3G24518 (ncRNA)
- AT1G06177 (ncRNA)
- ATHA_LNC000030
- AT2G04435 (ncRNA)

Cell type: Endodermis, root
